Pathway figure: Citramalate pathway for isoleucine biosynthesis in C
Paper: Metabolic Flux Analysis of the Mixotrophic Metabolisms in the Green Sulfur Bacterium Chlorobaculum tepidum. Xueyang Feng, et al. J Biol Chem. 2010 Dec 10;285(50):39544-39550. PMC2998096, FIGURE 1

Caption: Citramalate pathway for isoleucine biosynthesis in C. tepidum (using [2-13C]acetate and NaHCO3 as carbon sources). The asterisks indicate the positions of labeled carbon. The dashed lines indicate inactive pathways.
